Threonine Metabolism (SMP0002444, PW002554)

Organism: Arabidopsis thaliana
Category: Metabolite Pathway / Metabolic

Summary
The biosynthesis of threonine starts with L-aspartic acid being phosphorylated by an ATP-driven aspartate kinase resulting in a release of an ADP and an L-aspartyl-4-phosphate. This compound interacts with a hydrogen ion through an NADPH-driven aspartate semialdehyde dehydrogenase resulting in the release of a phosphate, an NADP, and an L-aspartate-semialdehyde. The latter compound interacts with a hydrogen ion through an NADPH-driven aspartate kinase / homoserine dehydrogenase resulting in the release of an NADP and an L-homoserine. L-Homoserine is phosphorylated through an ATP driven homoserine kinase resulting in the release of an ADP, a hydrogen ion, and an O-phosphohomoserine. The latter compound then interacts with a water molecule threonine synthase resulting in the release of a phosphate and an L-threonine. L-threonine is degraded into glycine and acetaldehyde by reacting with a threonine aldolase. Acetaldehyde can then be integrated into the mitochondria or stay in the cytosol. It is then degraded into acetyl-CoA through an aldehyde dehydrogenase.

Proteins
Aspartate semialdehyde dehydrogenase (AT1G14810, Q8VYI4); Aspartokinase 2, chloroplastic (CARAB-AK-LYS, O23653); Aspartokinase 1, chloroplastic (AK-LYS1, Q9LYU8); Methylmalonate-semialdehyde dehydrogenase [acylating], mitochondrial (ALDH6B2, Q0WM29); NADP-dependent glyceraldehyde-3-phosphate dehydrogenase (ALDH11A3, Q1WIQ6); Aspartokinase (HOM3, P10869); Threonine synthase 1, chloroplastic (TS1, Q8S7B5); Probable low-specificity L-threonine aldolase 1 (THA1, Q8RXU4); Threonine dehydratase biosynthetic, chloroplastic (OMR1, Q9ZSS6); Homoserine kinase (HSK, Q8L7R2); Aspartate aminotransferase 3, chloroplastic (ASP3, P46644)

Metabolites
(2Z)-2-aminobut-2-enoate; 2-Ketobutyric acid; 2-iminobutanoate; Acetaldehyde; Acetyl-CoA; Adenosine diphosphate; Adenosine triphosphate; Ammonium; Coenzyme A; Glycine; Hydrogen Ion; L-Aspartate-semialdehyde; L-Aspartic acid; L-Aspartyl-4-phosphate; L-Glutamic acid; L-Homoserine; L-Threonine; NAD; NADH; NADP; NADPH; O-Phosphohomoserine; Oxalacetic acid; Oxoglutaric acid; Phosphate; Water

Reactions
1. Oxalacetic acid + L-Glutamic acid <=> L-Aspartic acid + Oxoglutaric acid; catalysed by Aspartate aminotransferase 3, chloroplastic (ASP3); EC 2.6.1.1; in Chloroplast
2. Adenosine triphosphate + L-Aspartic acid => L-Aspartyl-4-phosphate + Adenosine diphosphate; catalysed by Aspartate kinase (HOM3); EC 2.7.2.4; in Chloroplast
3. Hydrogen Ion + L-Aspartyl-4-phosphate + NADPH => NADP + L-Aspartate-semialdehyde + Phosphate; catalysed by Aspartate semialdehyde dehydrogenase (AT1G14810)
4. Hydrogen Ion + L-Aspartate-semialdehyde + NADPH => NADP + L-Homoserine; catalysed by aspartate kinase / homoserine dehydrogenase (AK-LYS1, CARAB-AK-LYS); EC 2.7.2.4; in Chloroplast
5. L-Homoserine + Adenosine triphosphate => Adenosine diphosphate + Hydrogen Ion + O-Phosphohomoserine; catalysed by Homoserine kinase (HSK); EC 2.7.1.39
6. Water + O-Phosphohomoserine => Phosphate + L-Threonine; catalysed by Threonine synthase 1, chloroplastic (TS1); EC 4.2.3.1; in Chloroplast
7. L-Threonine => Hydrogen Ion + Water + (2Z)-2-aminobut-2-enoate; catalysed by threonine deaminase (OMR1); EC 4.3.1.19; in Chloroplast
8. (2Z)-2-aminobut-2-enoate => 2-iminobutanoate; spontaneous; in Chloroplast
9. Hydrogen Ion + Water + 2-iminobutanoate => 2-Ketobutyric acid + Ammonium; spontaneous; in Chloroplast
10. L-Threonine => Glycine + Acetaldehyde; catalysed by Probable low-specificity L-threonine aldolase 1 (THA1); EC 4.1.2.48
11. Transport: Acetaldehyde [Cytosol] => Acetaldehyde [Mitochondrion]
12. Coenzyme A + NAD + Acetaldehyde => NADH + Hydrogen Ion + Acetyl-CoA; catalysed by Methylmalonate-semialdehyde dehydrogenase [acylating], mitochondrial (ALDH6B2); EC 1.2.1.4
13. Coenzyme A + NAD + Acetaldehyde => NADH + Hydrogen Ion + Acetyl-CoA; catalysed by NADP-dependent glyceraldehyde-3-phosphate dehydrogenase (ALDH11A3)

References
PMID 11130712, PMID 27862469, PMID 14593172, PMID 10617197, PMID 15358267, PMID 2892836, PMID 2168408, PMID 9169868, PMID 7894512, PMID 11130714, PMID 9207839